a diphospho-5'-ribonucleotide-[mRNA] (cpd48532) in ModelSEED biochemistry

formula C5H8O13P3R2, charge -3; SMILES *OP(=O)([O-])O[C@H]1[C@@H](O)[C@H](*)O[C@@H]1COP(=O)([O-])OP(=O)([O-])O

Synonyms: a (5')ppPur-[mRNA]

MetaCyc 5-pp-Ribonuc-mRNA

Formed in:
- H2O + m7G5-pppR-mRNAs <=> H+ + 7-Methylguanosine 5'-phosphate + a diphospho-5'-ribonucleotide-[mRNA] (rxn60183)
- H2O + a 5'-triphospho-ribonucleotide-[mRNA] <=> Phosphate + H+ + a diphospho-5'-ribonucleotide-[mRNA] (rxn60577)
Consumed in:
- GTP + a diphospho-5'-ribonucleotide-[mRNA] <=> PPi + G5-pppR-mRNAs (rxn57299)